One subsystem of iCN718, a genome-scale metabolic model of Acinetobacter baumannii AYE: 1 reaction and 1 gene.

- 2-Oxoglutarate + O2 + Taurine C2H7NO3S -> Aminoacetaldehyde + CO2 + H+ + Sulfite + Succinate in the cytosol. Taurine dioxygenase (EC 1.14.11.17), encoded by ABAYE_RS11215. Rhea 15909, 15910; KEGG R05320; MetaNetX MNXR104730.

Subsystem: Taurine and hypotaurine metabolism